Ubiquitin-like modifier-activating enzyme 7 (gene UBA7, UniProt P41226, HMDBP09311, locus 3p21); also called D8, Ubiquitin-activating enzyme 7, Ubiquitin-activating enzyme E1 homolog

Organism: Homo sapiens
Type: enzyme
EC: 6.2.1.-
General function: Involved in catalytic activity
Specific function: Activates ubiquitin by first adenylating with ATP its C- terminal glycine residue and thereafter linking this residue to the side chain of a cysteine residue in E1, yielding an ubiquitin- E1 thioester and free AMP
Domains: ThiF (PF00899), UBA_e1_C (PF09358), UBA_e1_thiolCys (PF10585), UBACT (PF02134)

Associated metabolites
Adenosine monophosphate; Pyrophosphate; Adenosine triphosphate; Phosphate

Gene Ontology
Function: small protein activating enzyme activity; catalytic activity; atp binding; adenyl ribonucleotide binding; adenyl nucleotide binding; purine nucleoside binding; nucleoside binding; binding
Process: metabolic process; protein modification process; macromolecule modification; macromolecule metabolic process

References
PMID 15489334, PMID 12665801, PMID 8327486, PMID 7734949, PMID 11157743, PMID 16254333